MNXR180165: Dolichyl-phosphate beta-D-mannosyltransferase

Reaction: GDP + a dolichyl beta-D-mannosyl phosphate = GDP-alpha-D-mannose + dolichyl phosphate
Not balanced or not checked.
Compounds:
- GDP (MNXM1103285; chebi:58189), C10H12N5O11P2, charge -3, SMILES NC1=NC2=C(N=CN2[C@@H]2O[C@H](COP(=O)([O-])OP(=O)([O-])[O-])[C@@H](O)[C@H]2O)C(=O)N1
- a dolichyl beta-D-mannosyl phosphate (MNXM733599; metacycM:CPD-171), C86H142O9P, charge -1, SMILES CC(C)=CCC/C(C)=C/CC/C(C)=C/CC/C(C)=C\CC/C(C)=C\CC/C(C)=C\CC/C(C)=C\CC/C(C)=C\CC/C(C)=C\CC/C(C)=C\CC/C(C)=C\CC/C(C)=C\CC/C(C)=C\CC/C(C)=C\CC/C(C)=C\CCC(C)CCOP(=O)([O-])O[C@@H]1O[C@H](CO)[C@@H](O)[C@H](O)[C@@H]1O
- GDP-alpha-D-mannose (MNXM1104188; chebi:57527), C16H23N5O16P2, charge -2, SMILES NC1=NC2=C(N=CN2[C@@H]2O[C@H](COP(=O)([O-])OP(=O)([O-])O[C@H]3O[C@H](CO)[C@@H](O)[C@H](O)[C@@H]3O)[C@@H](O)[C@H]2O)C(=O)N1
- dolichyl phosphate (MNXM1107957; chebi:16214), C25H45O4P, charge 0, SMILES CC(C)=CCC/C(C)=C/CC/C(C)=C/CC/C(C)=C\CCC(C)CCOP(=O)(O)O
EC numbers: 2.4.1.83 (dolichyl-phosphate beta-D-mannosyltransferase)

The same reaction in each source database:
- ModelSEED rxn32448 (Dolichyl-phosphate beta-D-mannosyltransferase; rxn50_v): GDP-mannose + Dolichyl phosphate = GDP + CPD-171
- ModelSEED rxn32453 (Dolichyl-phosphate beta-D-mannosyltransferase; rxn50_p): GDP-mannose + Dolichyl phosphate = GDP + CPD-171
- ModelSEED rxn32457 (Dolichyl-phosphate beta-D-mannosyltransferase; rxn50_r): GDP-mannose + Dolichyl phosphate = GDP + CPD-171
- ModelSEED rxn32461 (Dolichyl-phosphate beta-D-mannosyltransferase; rxn50_c): GDP-mannose + Dolichyl phosphate = GDP + CPD-171
